Organism: Bos taurus (Bovine)

Member: Phosphatidylserine synthase 1, gene PTDSS1, UniProt Q2KHY9, EC 2.7.8.29
  a 1,2-diacyl-sn-glycero-3-phosphoethanolamine + L-serine => a 1,2-diacyl-sn-glycero-3-phospho-L-serine + ethanolamine [RHEA:27606]
  a 1,2-diacyl-sn-glycero-3-phosphocholine + L-serine => a 1,2-diacyl-sn-glycero-3-phospho-L-serine + choline [RHEA:45088]
  Location: Endoplasmic reticulum membrane; Multi-pass membrane protein
  Function: Catalyzes a base-exchange reaction in which the polar head group of phosphatidylethanolamine (PE) or phosphatidylcholine (PC) is replaced by L-serine (By similarity). Catalyzes mainly the conversion of phosphatidylcholine but also converts, in vitro and to a lesser extent, phosphatidylethanolamine (By similarity).

Pathway: phosphatidylserine biosynthesis (phospholipid metabolism) in Bos taurus (Bovine).
